retsat (ZFIN:ZDB-GENE-050320-11)
GO-CAM causal activity model. Organism: Danio rerio.

Annotated activities:
- retsat.2 has all-trans-retinol 13,14-reductase activity [PMID 17253779]